Organism: Mus musculus
Source: CORUM 5.0

Subunits:
Birc2
Birc3
Cd40
Ikbkg
Map3k1
Traf2
Ube2n

Complex: Multicomponent signaling complex, anti-CD40 stimulated,(Birc2, Birc3, Cd40, Ikbkg, Map3k1, Traf2, Ube2n)